Organism: Homo sapiens

Regulation collected from pathway and interaction resources:
1. PLK1 (Serine/threonine-protein kinase PLK1) activates [this gene product] [SIGNOR; PMID 30611117]
2. AR (Androgen receptor) regulates transcription of [this gene product] [HTRIdb; PMID 20610535]
3. E2F4 (Transcription factor E2F4) regulates transcription of [this gene product] [JASPAR, PAZAR, DoRothEA confidence C; PMID 21247883]
4. FOXP3 (Forkhead box protein P3) regulates transcription of [this gene product] [HTRIdb; PMID 20554955]
5. TRIM28 (Transcription intermediary factor 1-beta) regulates transcription of [this gene product] [PAZAR; PMID 17542650]

Intercellular roles and location: intracellular

Target: CEP85
Identifier: Q6P2H3
Protein name: Centrosomal protein of 85 kDa